Transcription factor: SP7 (Sp7 transcription factor)
Species: Homo sapiens
Database: CollecTRI
Content: signed transcription factor to target gene interactions collected from curated and text-mined resources

Activated targets (18):
- GJA1 (gap junction protein alpha 1): ExTRI, NTNU curated; PMID 23376077
- SPP1 (secreted phosphoprotein 1): ExTRI, GEREDB; PMID 16314050, 17206379, 24158144
- IBSP (integrin binding sialoprotein): ExTRI, GEREDB; PMID 17206379, 20682789, 20947160, 22648388, 23441207
- COL1A1 (collagen type I alpha 1 chain): ExTRI, GEREDB, GOA, HTRI, NTNU curated; PMID 16041384, 19429913, 23159876, 24404380
- GATA1 (GATA binding protein 1): GEREDB; PMID 18932205
- DSPP (dentin sialophosphoprotein): ExTRI, NTNU curated; PMID 23430263
- CLEC2D (C-type lectin domain family 2 member D): ExTRI, NTNU curated; PMID 19127542
- COL11A2 (collagen type XI alpha 2 chain): ExTRI, GEREDB, TRRUST; PMID 16734381
- RUNX2 (RUNX family transcription factor 2): Pavlidis2021; PMID 24692107
- BGLAP (bone gamma-carboxyglutamate protein): ExTRI, GEREDB, NTNU curated, SIGNOR; PMID 11792318, 17206379, 18703512, 21597276, 21820092, 22110141, 22396760, 22807088, 24025680
- CD34 (CD34 molecule): GEREDB; PMID 18932205
- MMP13 (matrix metallopeptidase 13): ExTRI, NTNU curated; PMID 23185634
- SOST (sclerostin): ExTRI, GEREDB; PMID 20816666
- FMOD (fibromodulin): GEREDB; PMID 20682789
- IFITM5 (interferon induced transmembrane protein 5): ExTRI, SIGNOR; PMID 23530031
- COL5A1 (collagen type V alpha 1 chain): ExTRI, GEREDB; PMID 20888414
- VEGFA (vascular endothelial growth factor A): ExTRI, NTNU curated; PMID 22110141, 22750006
- COL5A3 (collagen type V alpha 3 chain): ExTRI, NTNU curated; PMID 20206127

Repressed targets (1):
- NELL1 (neural EGFL like 1): ExTRI, NTNU curated; PMID 21931789

Targets with no sign in the literature, counted as activated by default (28):
- ADRA1D (adrenoceptor alpha 1D): ExTRI; PMID 22634173
- ALPL (alkaline phosphatase, biomineralization associated): ExTRI; PMID 22396760
- BMP2 (bone morphogenetic protein 2): ExTRI; PMID 19836350
- CAMK2A (calcium/calmodulin dependent protein kinase II alpha): ExTRI; PMID 23402759
- DES (desmin): ExTRI; PMID 17950683
- DKK1 (dickkopf Wnt signaling pathway inhibitor 1): ExTRI; PMID 18458345, 22459449
- DMP1 (dentin matrix acidic phosphoprotein 1): ExTRI; PMID 23430263
- EPHB2 (EPH receptor B2): ExTRI; PMID 22056560
- FGFR1 (fibroblast growth factor receptor 1): ExTRI; PMID 21604327, 24106268
- IL1A (interleukin 1 alpha): CytReg, ExTRI, GEREDB; PMID 18234967
- IL6 (interleukin 6): ExTRI; PMID 18234967
- KDM6B (lysine demethylase 6B): ExTRI; PMID 24106268
- KRT27 (keratin 27): ExTRI; PMID 24106268
- MAPK1 (mitogen-activated protein kinase 1): ExTRI; PMID 20682789
- MARK1 (microtubule affinity regulating kinase 1): ExTRI; PMID 21604327
- ME3 (malic enzyme 3): ExTRI; PMID 21604327, 24106268
- MIR93 (microRNA 93): ExTRI; PMID 22467200
- PTH (parathyroid hormone): ExTRI; PMID 23682129
- PTHLH (parathyroid hormone like hormone): ExTRI; PMID 18829486
- SATB2 (SATB homeobox 2): ExTRI; PMID 21828043
- SHH (sonic hedgehog signaling molecule): ExTRI; PMID 22648388
- SP1 (Sp1 transcription factor): ExTRI; PMID 19429913
- SP7 (Sp7 transcription factor): ExTRI; PMID 16574347, 18056716, 19505977, 19887580, 20063384, 20683885, 21636574, 22396760, 22807088
- TAT (tyrosine aminotransferase): ExTRI; PMID 15713622
- TNF (tumor necrosis factor): ExTRI; PMID 16410254
- TXLNG (taxilin gamma): ExTRI, NTNU curated; PMID 23463631
- VDR (vitamin D receptor): ExTRI; PMID 22028889
- WNT10B (Wnt family member 10B): ExTRI; PMID 15728361
